Organism: Uromyces fabae (Rust fungus)

Member: 4-amino-5-hydroxymethyl-2-methylpyrimidine phosphate synthase, gene PIG1, UniProt O00057, EC 2.-.-.-
  N(6)-(pyridoxal phosphate)-L-lysyl-[4-amino-5-hydroxymethyl-2-methylpyrimidine phosphate synthase] + L-histidyl-[4-amino-5-hydroxymethyl-2-methylpyrimidine phosphate synthase] + 2 Fe(3+) + 4 H2O => L-lysyl-[4-amino-5-hydroxymethyl-2-methylpyrimidine phosphate synthase] + (2S)-2-amino-5-hydroxy-4-oxopentanoyl-[4-amino-5-hydroxymethyl-2-methylpyrimidine phosphate synthase] + 4-amino-2-methyl-5-(phosphooxymethyl)pyrimidine + 3-oxopropanoate + 2 Fe(2+) + 2 H(+) [RHEA:65756]
  Cofactors: Fe cation
  Evidence for the pathway: curator inference (PMID:10830262)

Pathway: thiamine diphosphate biosynthesis (cofactor biosynthesis) in Uromyces fabae (Rust fungus).
